A compound

Properties:
  Formula: C5H9O5R

Name of this compound: beta-D-Xyloside
KEGG compound C02337

Cross-references:
  PubChem: 5387
  ChEBI: 27926
